Defective CBLIF causes IFD

Organism: Homo sapiens
Source: Reactome R-HSA-3359457

Defects in cobalamin binding intrinsic factor CBLIF, aka gastric intrinsic factor GIF) cause hereditary intrinsic factor deficiency (IFD, aka congenital pernicious anemia; MIM:261000). IFD is an autosomal recessive disorder characterized by megaloblastic anemia (Tanner et al. 2005).
Evidence (PubMed): 15738392

Part of: Defects in cobalamin (B12) metabolism

Steps:

Step 1: Defective CBLIF does not bind Cbl
Failed reaction: it does not take place, and no products form. Normal inputs: Cbl + CBLIF S27Cfs*23
Takes place in: extracellular region
Gastric parietal cells secrete cobalamin binding intrinsic factor (CBLIF aka gastric intrinsic factor GIF) which binds tightly to free cobalamin (Cbl). Cbl must bind to CBLIF to be absorbed from the small intestine. Defects in CBLIF cause hereditary intrinsic factor deficiency (IFD, aka congenital pernicious anemia; MIM:261000). IFD is an autosomal recessive disorder characterized by megaloblastic anemia. The splice site mutation c.79+1G>A (p.S27Cfs*23) is apparently a Western Caucasian founder mutation (Tanner et al. 2005, Tanner et al. 2012).
Where:
  Cbl = cob(III)alamin
  CBLIF S27Cfs*23: with Replacement of residues 27 to 48 by CEYDVFPRRSGKQLPWGRGCDL
Evidence (PubMed): 22929189, 15738392

Members (1): CBLIF